Organism: Homo sapiens
Source: UniProt keyword, keyword

Members (5):
SELENBP1, SELENOP, SEPHS1, SEPHS2, SEPSECS

Category: Selenium